FOXO3-mTOR Metabolic Cooperation in the Regulation of Erythroid Cell Maturation and Homeostasis
FOXO3-mTOR Metabolic Cooperation in the Regulation of Erythroid Cell Maturation and Homeostasis. Xin Zhang, et al. Am J Hematol. ;89(10):954-963. PMC4201594

A. Schematic of glycolytic pathway and its interaction with tricarboxylic acid (TCA) cycle and pentose phosphate pathway. B. QRT-PCR expression analysis by Fluidigm microfluidics technology of metabolic genes in bone marrow Gates I to IV erythroblasts from WT and Foxo3−/− mice treated with rapamycin (4 mg/kg*day) or control vehicle for two weeks. Quantification of target genes is relative to β actin. Results are mean ± SEM of 3 cDNAs, each generated from one mouse. *P < 0.05 between vehicle- and rapamycin-treated; #P < 0.05 between WT and Foxo3−/−.

Possible Homo sapiens genes, matched automatically to the figure's text: PKM, PAEP, G6PD, PDK1, ALDOA, PDHB, PGAM1, PDHA1, DLD, PDHX, LDHA, PDHA2, PGK1, PIGQ, HK1, DLAT, GAPDH, IDH1, IDH2, LDHB, SLC2A1
